ETS2 (ETS proto-oncogene 2, transcription factor)
Homo sapiens, TRRUST v2

Content: regulatory links found by sentence-based text mining and checked by hand

Activated targets (15):
- ANGPT2 (angiopoietin 2): PMID 15003510
- ANPEP (alanyl aminopeptidase, membrane): PMID 14507917
- CGA (glycoprotein hormones, alpha polypeptide): PMID 15637148
- CHRNE (cholinergic receptor nicotinic epsilon subunit): PMID 9677435
- CSF2 (colony stimulating factor 2): PMID 12646185
- CSF3R (colony stimulating factor 3 receptor): PMID 7964503
- CXCL8 (C-X-C motif chemokine ligand 8): PMID 12438253
- ERG (ETS transcription factor ERG): PMID 7731694
- FLI1 (Fli-1 proto-oncogene, ETS transcription factor): PMID 19829305
- ICAM1 (intercellular adhesion molecule 1): PMID 9572487
- IL5 (interleukin 5): PMID 10212281, 19487701
- LCK (LCK proto-oncogene, Src family tyrosine kinase): PMID 7970721
- MDM2 (MDM2 proto-oncogene): PMID 12750288
- MMP9 (matrix metallopeptidase 9): PMID 12438253
- MSR1 (macrophage scavenger receptor 1): PMID 8114743

Targets, direction not stated (17):
- APP (amyloid beta precursor protein): PMID 12890557
- CD163 (CD163 molecule): PMID 10725797
- CDK1 (cyclin dependent kinase 1): PMID 7867724
- CDKN1A (cyclin dependent kinase inhibitor 1A): PMID 11114728
- CDKN2A (cyclin dependent kinase inhibitor 2A): PMID 17370299
- EGR1 (early growth response 1): PMID 9207063
- IL12B (interleukin 12B): PMID 10657616
- MMP1 (matrix metallopeptidase 1): PMID 21244711
- MMP2 (matrix metallopeptidase 2): PMID 19939245, 22108824
- MMP3 (matrix metallopeptidase 3): PMID 10358095
- MYC (MYC proto-oncogene, bHLH transcription factor): PMID 22108824
- PDE7A (phosphodiesterase 7A): PMID 12737631
- TERT (telomerase reverse transcriptase): PMID 14611815
- TLR9 (toll like receptor 9): PMID 15294971
- TNC (tenascin C): PMID 10618716
- TP53 (tumor protein p53): PMID 10510472
- VWF (von Willebrand factor): PMID 9444957
